Reaction: Cytochrome-c-L-methionine (MNXM507434) + O2 (MNXM735438) + NADPH (MNXM738702) = NADP(+) (MNXM5) + L-methionine (R)-S-oxide residue (MNXM731287) + H2O (WATER)
Mass and charge balanced.
Compounds:
- Cytochrome-c-L-methionine (MNXM507434; seedM:cpd26775), C5H10NOS*2, charge 1, SMILES [*][NH2+][C@@H](CCSC)C([*])=O
- O2 (MNXM735438; chebi:15379), O2, charge 0, SMILES O=O
- NADPH (MNXM738702; chebi:57783), C21H26N7O17P3, charge -4, SMILES NC(=O)C1=CN([C@@H]2O[C@H](COP(=O)([O-])OP(=O)([O-])OC[C@H]3O[C@@H](N4C=NC5=C4N=CN=C5N)[C@H](OP(=O)([O-])[O-])[C@@H]3O)[C@@H](O)[C@H]2O)C=CC1
- NADP(+) (MNXM5; chebi:58349), C21H25N7O17P3, charge -3, SMILES NC(=O)C1=CC=C[N+]([C@@H]2O[C@H](COP(=O)([O-])OP(=O)([O-])OC[C@H]3O[C@@H](N4C=NC5=C4N=CN=C5N)[C@H](OP(=O)([O-])[O-])[C@@H]3O)[C@@H](O)[C@H]2O)=C1
- L-methionine (R)-S-oxide residue (MNXM731287; chebi:45764), C5H9NO2S*2, charge 0, SMILES [*]N[C@@H](CC[S@@](C)=O)C([*])=O
- H2O (WATER; mnx:WATER), H2O, charge 0, SMILES [H]O[H]

The same reaction in each source database:
- ModelSEED: NADPH + O2 + H+ + Cytochrome-c-L-methionine = H2O + NADP + Protein-L-methionine-R-S-oxides

Names: F-actin monooxygenase
EC numbers: 1.14.13.225 (F-actin monooxygenase)
Source identifiers: ModelSEED rxn41695
MetaNetX MNXR184197
